Reaction: dTDP-alpha-D-glucose (MNXM1105949) + 2 NADP(+) (MNXM5) + H2O (WATER) = dTDP-D-glucuronate (MNXM737541) + 2 NADPH (MNXM738702)
Mass and charge balanced.

The same reaction in each source database:
- KEGG: dTDP-glucose + 2 NADP+ + H2O <=> dTDP-D-glucuronate + 2 NADPH + 2 H+
- ModelSEED: H2O + 2 NADP + dTDPglucose = 2 NADPH + 3 H+ + dTDP-D-glucuronate

Names: dTDP-D-glucose dehydrogenase, plant; R02983
EC numbers: 1.1.1.-
Source identifiers: KEGG R02983, ModelSEED rxn02137
MetaNetX MNXR147941
